7-(3-amino-3-carboxypropyl)-wyosine biosynthesis (MetaCyc pathway; reactions matched in BKMS-react)

1. S-adenosyl-L-methionine + 7-[(3S)-(3-amino-3-carboxypropyl)]-4-demethylwyosine37 in tRNAPhe = S-adenosyl-L-homocysteine + 7-[(3S)-(3-amino-3-carboxypropyl)]wyosine37 in tRNAPhe
   enzyme: tRNAPhe 7-[(3-amino-3-carboxypropyl)-4-demethylwyosine37-N4]-methyltransferase (EC 2.1.1.282) [Homo sapiens TYW3; Mus musculus Tyw3; Saccharomyces cerevisiae S288C TYW3; Arabidopsis thaliana At4g04670]
   note: natural substrates, nucleotide
   ids: MetaCyc RXN-14519; BRENDA BR50628
2. S-adenosyl-L-methionine + 4-demethylwyosine37 in tRNAPhe = S-methyl-5'-thioadenosine + 7-[(3S)-3-amino-3-carboxypropyl]-4-demethylwyosine37 in tRNAPhe
   enzyme: tRNAPhe (4-demethylwyosine37-C7) aminocarboxypropyltransferase (EC 2.5.1.114) [Homo sapiens TYW2; Mus musculus Tyw2; Saccharomyces cerevisiae S288C TRM12; Arabidopsis thaliana At4g04670]
   note: natural substrates, nucleotide
   ids: MetaCyc RXN-14518; BRENDA BR50673
3. N1-methylguanine37 in tRNAPhe + pyruvate + S-adenosyl-L-methionine = 4-demethylwyosine37 in tRNAPhe + L-methionine + 5'-deoxyadenosine + CO2 + H2O
   enzyme: tRNA 4-demethylwyosine synthase (AdoMet-dependent) (EC 4.1.3.44) [Homo sapiens TYW1B, TYW1; Mus musculus Tyw1; Saccharomyces cerevisiae S288C TYW1; Arabidopsis thaliana TYW1]
   note: natural substrates, nucleotide
   ids: MetaCyc RXN-14516; BRENDA BR50763
4. S-adenosyl-L-methionine + guanine37 in tRNAPhe = S-adenosyl-L-homocysteine + N1-methylguanine37 in tRNAPhe
   enzyme: tRNA (guanine37-N1)-methyltransferase (EC 2.1.1.228) [Homo sapiens TRMT5; Mus musculus Trmt5; Saccharomyces cerevisiae S288C TRM5; Escherichia coli K-12 trmD; Arabidopsis thaliana At3g56120, At4g27340; Bacillus subtilis subsp. subtilis str. 168 trmD]
   note: natural substrates, nucleotide
   ids: MetaCyc RXN-14517; BRENDA BS454612
Gene names in square brackets are Swiss-Prot proteins with that EC number.